Decrease of neuronal network function leads to Cognitive function, decreased
Key event relationship 2411, AOP-Wiki
Upstream event: Decrease of neuronal network function
Downstream event: Cognitive function, decreased

Taxa (evidence): human, rat, mouse
Life stages: During brain development (high)
Sex: Mixed (high)

Part of:
- Organo-Phosphate Chemicals induced inhibition of AChE  leading to impaired cognitive function (AOP 405)

Description:
An upstream key event decrease in neuronal network function leads to deficiency of learning and memory which is the sign of cognitive deficits (downstream, adverse outcome) (Anna Bal-Price et al., 2017). Learning and memory- a cognitive function is dependent to neuronal network function. Experimental approach advocates that in hippocampal neurons cognitive-induced enhancement in neuronal excitability, as a measurement of neural network function (Anna Bal-Price et al., 2017; Saar and Barkai, 2003). Cognitive defect is the functional output of neural networks of mammalian. Exposure to the potential developmental toxicants during neuronal differentiation and synaptogenesis will increase risk of functional neuronal network damage leading to learning and memory impairment (aopwiki.org/relationships/359).
Cognitive defects like learning and memory are measured using behavioral test. It is well attested that the changes in behavior are the outcome of structural/ functional changes in neuronal network. Functional impairments are typically measured by field potentials of critical synaptic circuits in hippocampus. (Wang et al., 2012; Gilbert et al., 2016).

Biological plausibility:
Morris water maze (MWM) test as a means to investigate spatial learning and memory in laboratory rats reveals that the disconnection among neuronal networks are responsible for the performance impairment of MWM test rather than the damage or injury of certain part of brain . (aopwiki.org/relationships/359; D'Hooge and De Deyn, 2001). However, it is well established that alterations in synaptic transmission and plasticity contribute to deficits in cognitive function (aopwiki.org/relationships/359).

Empirical evidence:
Although the exact causes and pathophysiological consequences of neuronal network alterations yet to define but interneuron dysfunction and neuronal network aberrations have appeared as impending mechanisms of cognitive defects (Palop JJ et al., 2016). But very limited data establishing these two KEs in the case of human simultaneously reduction in IQ is directly linked with impairments in hippocampus mediated function (aopwiki.org/relationships/359).

Uncertainties and inconsistencies:
One of the major difficult concerns for neuroscientists is to link neuronal network function to cognition, including learning and memory. It is quiet blind that what alterations of neuronal circuits essential to observe change in motor behavior including learning and memory (Mayford et al., 2012), thus there is no any strong evidence defining that how these two KEs are connected (aopwiki.org/relationships/359). Thus it’s difficult to establish the direct relationship of alterations in neural network function and specific cognitive deficits due to the complexity of synaptic interactions in even the simplest brain circuit. (aopwiki.org/relationships/359).

Quantitative understanding:
There is lack of sufficient quantitative information ascertain that how much change decrease of neuronal network functions leads to cognitive defects. Thus very limited information on the degree of quantitative change in neural network function required to alter cognitive behaviors. Though, qualitatively is well accepted that decrease of long term synaptic potential is directly linked to learning and memory deficits (aopwiki.org/relationships/359). This is a outcome of the diversity of testing methods for measuring both neuronal network function and cognitive deficits, which impede cross-study analyses. Thus empirical data based models of this KER is require to develop (aopwiki.org/relationships/359).

Taxonomic applicability:
A common mechanisms across the taxonomies is working for synaptic transmission and plasticity. Long term synaptic potential has been recorded in aplysia, lizards, turtles, birds, mice, guinea pigs, rabbits and rats (aopwiki.org/relationships/359; aopwiki.org/relationships/384).

References:
Anna Bal-Price, Pamela J. Lein, Kimberly P. Keil, Sunjay Sethi, Timothy Shafer, Marta Barenys, Ellen Fritsche, Magdalini Sachana, M.E. (Bette) Meek. Developing and applying the adverse outcome pathway concept for understanding and predicting neurotoxicity, NeuroToxicology, Volume 59, 2017, Pages 240-255, ISSN 0161-813X, https://doi.org/10.1016/j.neuro.2016.05.010.
D'Hooge R, De Deyn PP. (2001). Applications of the Morris water maze in the study of learning and memory. Brain Res Brain Res Rev. 36: 60-90.
Gilbert ME, Sanchez-Huerta K, Wood C. (2016). Mild Thyroid Hormone Insufficiency During Development Compromises Activity-Dependent Neuroplasticity in the Hippocampus of Adult Male Rats. Endocrinology 157:774-787.
Mayford M, Siegelbaum SA, Kandel ER. (2012). Synapses and memory storage. Cold Spring Harb Perspect Biol. 4. pii: a005751.
Palop JJ, Mucke L. Network abnormalities and interneuron dysfunction in Alzheimer disease. Nat Rev Neurosci. 2016 Dec;17(12):777-792. doi: 10.1038/nrn.2016.141. Epub 2016 Nov 10. PMID: 27829687; PMCID: PMC8162106
Saar, D. and Barkai, E. (2003), Long-term modifications in intrinsic neuronal properties and rule learning in rats. European Journal of Neuroscience, 17: 2727-2734. https://doi.org/10.1046/j.1460-9568.2003.02699.x.
Wang S, Teng W, Gao Y, Fan C, Zhang H, Shan Z. (2012). Early levothyroxine treatment on maternal subclinical hypothyroidism improves spatial learning of offspring in rats. J Neuroendocrinol 24:841–848